Relations of Homo sapiens ZBTB10 in Comparative Toxicogenomics Database, through Pathway Commons
Gene-to-gene relations here were derived automatically, often by joining two papers through a shared chemical. They need not mean that one gene acts on the other.

ZBTB10 has its expression controlled by MIR27A [PMID 24173369]; NOG [PMID 27188386].
ZBTB10 is affected by (-)-demecolcine [PMID 23649840]; 17beta-estradiol [PMID 19619570, 32145629]; 17beta-hydroxy-17-methylestra-4,9,11-trien-3-one [PMID 16751804, 17010675]; 17beta-hydroxy-5alpha-androstan-3-one [PMID 29581250]; 2,2',4,4'-Tetrabromodiphenyl ether [PMID 19095052]; 2,3,7,8-tetrachlorodibenzodioxine [PMID 19619570]; Arsenic [PMID 18414638]; FR900359 [PMID 37730182]; Lactic Acid [PMID 30851411]; Mercury [PMID 16823088]; N(alpha)-methyl-L-tryptophan [PMID 31054353]; N-methyl-4-phenylpyridinium [PMID 24810058]; Resveratrol [PMID 23530649]; S-(1,2-dichlorovinyl)-L-cysteine [PMID 35811015]; Vincristine [PMID 23649840]; aflatoxin B1 [PMID 20106945]; avobenzone [PMID 31016361]; benzo[a]pyrene [PMID 27901495]; bisphenol A [PMID 22576693, 25181051, 33221593, 33243503]; chromium(6+) [PMID 17382205]; cisplatin [PMID 27392435]; clorgyline [PMID 19691856]; colforsin daropate hydrochloride [PMID 16751804]; copper(II) sulfate [PMID 19549813]; coumestrol [PMID 19167446].
ZBTB10 is affected by crocidolite asbestos [PMID 18687144]; cyclosporin A [PMID 20106945, 25562108]; dorsomorphin [PMID 27188386]; doxorubicin [PMID 29803840]; entinostat [PMID 26272509, 27188386]; formaldehyde [PMID 23649840]; geraniol [PMID 27683099]; leflunomide [PMID 28988120]; lipopolysaccharide [PMID 35811015]; mercury dibromide [PMID 26272509, 27188386]; methylisothiazolinone [PMID 31629900]; methylmercury chloride [PMID 28001369]; nickel atom [PMID 23195993, 24768652, 25583101]; nickel sulfate [PMID 17382205]; paracetamol [PMID 26690555]; phenylmercury acetate [PMID 26272509, 27188386]; potassium chromate [PMID 17382205]; quercetin [PMID 21632981, 23530649, 24173369]; quercetin 3-O-beta-D-galactopyranoside [PMID 24173369]; rigosertib [PMID 22351695]; silicon dioxide [PMID 23806026]; sodium arsenite [PMID 34032870]; trichostatin A [PMID 24935251]; urethane [PMID 28818685]; valproic acid [PMID 23179753, 24383497, 24935251, 25192806, 26272509, 27188386 and 2 more].
ZBTB10 is affected by vorinostat [PMID 27188386].